EC 2.3.1.234: N(6)-L-threonylcarbamoyladenine synthase (part 1 of 2)

Other names: t6A synthase
Class: Transferases (EC 2.-.-.-) > Acyltransferases (EC 2.3.-.-) > Transferring groups other than amino-acyl groups (EC 2.3.1.-)
Reaction catalysed:
- L-threonylcarbamoyladenylate + adenosine(37) in tRNA = N(6)-L-threonylcarbamoyladenosine(37) in tRNA + AMP + H(+)
Rhea reactions: L-threonylcarbamoyladenylate + adenosine(37) in tRNA = N(6)-L-threonylcarbamoyladenosine(37) in tRNA + AMP + H(+) (RHEA:37059)
Comments:
- The enzyme is involved in the synthesis of N(6)-threonylcarbamoyladenosine(37) in tRNAs, which is found in tRNAs with the anticodon NNU, i.e. tRNA(Ile), tRNA(Thr), tRNA(Asn), tRNA(Lys), tRNA(Ser) and tRNA(Arg).
- Formerly EC 2.6.99.4.
Cofactors recorded on its proteins: Fe(2+) (732), a divalent metal cation (40)

Swiss-Prot proteins (772 in 765 organisms):
- Acaryochloris marina (strain MBIC 11017): tsaD (B0C7S8)
- Acetivibrio thermocellus (strain ATCC 27405 / DSM 1237 / JCM 9322 / NBRC 103400 / NCIMB 10682 / NRRL B-4536 / VPI 7372) (Clostridium thermocellum): tsaD (A3DJ13)
- Acholeplasma laidlawii (strain PG-8A): tsaD (A9NHW6)
- Acidothermus cellulolyticus (strain ATCC 43068 / DSM 8971 / 11B): tsaD (A0LRS4)
- Acidovorax sp. (strain JS42): tsaD (A1W9P4)
- Acinetobacter baumannii (strain AB0057): tsaD (B7I2K6)
- Acinetobacter baumannii (strain AB307-0294): tsaD (B7H0A7)
- Acinetobacter baumannii (strain ACICU): tsaD (B2HUS7)
- Acinetobacter baumannii (strain AYE): tsaD (B0V811)
- Acinetobacter baumannii (strain SDF): tsaD (B0VKC7)
- Acinetobacter baylyi (strain ATCC 33305 / BD413 / ADP1): tsaD (Q6FCK9)
- Actinobacillus pleuropneumoniae serotype 3 (strain JL03): tsaD (B0BQ60)
- Actinobacillus pleuropneumoniae serotype 5b (strain L20): tsaD (A3N1C4)
- Actinobacillus pleuropneumoniae serotype 7 (strain AP76): tsaD (B3GY07)
- Actinobacillus succinogenes (strain ATCC 55618 / DSM 22257 / CCUG 43843 / 130Z): tsaD (A6VQW2)
- Aeromonas hydrophila subsp. hydrophila (strain ATCC 7966 / DSM 30187 / BCRC 13018 / CCUG 14551 / JCM 1027 / KCTC 2358 / NCIMB 9240 / NCTC 8049): tsaD (A0KGI3)
- Aeromonas salmonicida (strain A449): tsaD (A4SRB1)
- Aeropyrum pernix (strain ATCC 700893 / DSM 11879 / JCM 9820 / NBRC 100138 / K1): kae1 (Q9YCX7)
- Afipia carboxidovorans (strain ATCC 49405 / DSM 1227 / KCTC 32145 / OM5) (Oligotropha carboxidovorans): tsaD (B6JAE9)
- Agrobacterium fabrum (strain C58 / ATCC 33970) (Agrobacterium tumefaciens (strain C58)): tsaD (Q8UC47)
- Albidiferax ferrireducens (strain ATCC BAA-621 / DSM 15236 / T118) (Rhodoferax ferrireducens): tsaD (Q21WR0)
- Alcanivorax borkumensis (strain ATCC 700651 / DSM 11573 / NCIMB 13689 / SK2): tsaD (Q0VMU1)
- Aliarcobacter butzleri (strain RM4018) (Arcobacter butzleri): tsaD (A8ER74)
- Aliivibrio fischeri (strain MJ11) (Vibrio fischeri): tsaD (B5FB82)
- Aliivibrio salmonicida (strain LFI1238) (Vibrio salmonicida (strain LFI1238)): tsaD (B6EM15)
- Alkalilimnicola ehrlichii (strain ATCC BAA-1101 / DSM 17681 / MLHE-1): tsaD (Q0A5M7)
- Alteromonas mediterranea (strain DSM 17117 / CIP 110805 / LMG 28347 / Deep ecotype): tsaD (B4RY33)
- Anaeromyxobacter dehalogenans (strain 2CP-C): tsaD (Q2IFU7)
- Anaeromyxobacter dehalogenans (strain ATCC BAA-258 / DSM 21875 / 2CP-1): tsaD (B8J7H2)
- Anaeromyxobacter sp. (strain Fw109-5): tsaD (A7HGZ6)
- Anaplasma marginale (strain St. Maries): tsaD (Q5PAV6)
- Anaplasma phagocytophilum (strain HZ): tsaD (Q2GK88)
- Anoxybacillus flavithermus (strain DSM 21510 / WK1): tsaD (B7GFQ4)
- Aquifex aeolicus (strain VF5): tsaD (O66986)
- Arabidopsis thaliana (Mouse-ear cress): GCP1 (O22145)
- Archaeoglobus fulgidus (strain ATCC 49558 / DSM 4304 / JCM 9628 / NBRC 100126 / VC-16): kae1 (O29153)
- Aromatoleum aromaticum (strain DSM 19018 / LMG 30748 / EbN1) (Azoarcus sp. (strain EbN1)): tsaD (Q5P261)
- Arthrobacter sp. (strain FB24): tsaD (A0JZ01)
- Aspergillus clavatus (strain ATCC 1007 / CBS 513.65 / DSM 816 / NCTC 3887 / NRRL 1 / QM 1276 / 107): kae1 (A1CM94)
- Aspergillus fumigatus (strain ATCC MYA-4609 / CBS 101355 / FGSC A1100 / Af293) (Neosartorya fumigata): kae1 (Q4WDE9)
- Aspergillus nidulans (strain FGSC A4 / ATCC 38163 / CBS 112.46 / NRRL 194 / M139) (Emericella nidulans): kae1 (Q5AYR1)
- Aspergillus oryzae (strain ATCC 42149 / RIB 40) (Yellow koji mold): kae1 (Q2U9B5)
- Aspergillus terreus (strain NIH 2624 / FGSC A1156): kae1 (Q0CH39)
- Aster yellows witches'-broom phytoplasma (strain AYWB): tsaD (Q2NJM5)
- Azoarcus olearius: tsaD (A1KAI4)
- Azotobacter vinelandii (strain DJ / ATCC BAA-1303): tsaD (C1DIY3)
- Bacillus anthracis: tsaD (Q6I4E9)
- Bacillus cereus (strain ATCC 10987 / NRS 248): tsaD (Q73ES6)
- Bacillus cereus (strain ATCC 14579 / DSM 31 / CCUG 7414 / JCM 2152 / NBRC 15305 / NCIMB 9373 / NCTC 2599 / NRRL B-3711): tsaD (Q81IS8)
- Bacillus cereus (strain ZK / E33L): tsaD (Q63GW2)
- Bacillus licheniformis (strain ATCC 14580 / DSM 13 / JCM 2505 / CCUG 7422 / NBRC 12200 / NCIMB 9375 / NCTC 10341 / NRRL NRS-1264 / Gibson 46): tsaD (Q65N07)
- Bacillus subtilis (strain 168): tsaD (O05518)
- Bacillus thuringiensis (strain Al Hakam): tsaD (A0R8V9)
- Bacillus thuringiensis subsp. konkukian (strain 97-27): tsaD (Q6HPD3)
- Bacteroides fragilis (strain ATCC 25285 / DSM 2151 / CCUG 4856 / JCM 11019 / LMG 10263 / NCTC 9343 / Onslow / VPI 2553 / EN-2): tsaD (Q5LCF3)
- Bacteroides fragilis (strain YCH46): tsaD (Q64TJ9)
- Bacteroides thetaiotaomicron (strain ATCC 29148 / DSM 2079 / JCM 5827 / CCUG 10774 / NCTC 10582 / VPI-5482 / E50): tsaD (Q8A997)
- Bartonella bacilliformis (strain ATCC 35685 / KC583 / Herrer 020/F12,63): tsaD (A1UQZ7)
- Bartonella henselae (strain ATCC 49882 / DSM 28221 / CCUG 30454 / Houston 1) (Rochalimaea henselae): tsaD (Q6G1R3)
- Bartonella quintana (strain Toulouse) (Rochalimaea quintana): tsaD (Q6FYF1)
- Bartonella tribocorum (strain DSM 28219 / CCUG 45778 / CIP 105476 / IBS 506): tsaD (A9IZF6)
- Baumannia cicadellinicola subsp. Homalodisca coagulata: tsaD (Q1LSM0)
- Bdellovibrio bacteriovorus (strain ATCC 15356 / DSM 50701 / NCIMB 9529 / HD100): tsaD (Q6MQ48)
- Bifidobacterium adolescentis (strain ATCC 15703 / DSM 20083 / NCTC 11814 / E194a): tsaD (A1A1Q5)
- Bifidobacterium longum (strain NCC 2705): tsaD (Q8G4D1)
- Blochmanniella floridana: tsaD (Q7VQQ9)
- Blochmanniella pennsylvanica (strain BPEN): tsaD (Q493X8)
- Bordetella avium (strain 197N): tsaD (Q2L002)
- Bordetella bronchiseptica (strain ATCC BAA-588 / NCTC 13252 / RB50) (Alcaligenes bronchisepticus): tsaD (Q7WI34)
- Bordetella parapertussis (strain 12822 / ATCC BAA-587 / NCTC 13253): tsaD (Q7W668)
- Bordetella pertussis (strain Tohama I / ATCC BAA-589 / NCTC 13251): tsaD (Q7VXN4)
- Bordetella petrii (strain ATCC BAA-461 / DSM 12804 / CCUG 43448 / CIP 107267 / Se-1111R): tsaD (A9IP11)
- Borrelia duttonii (strain Ly): tsaD (B5RMW0)
- Borrelia garinii subsp. bavariensis (strain ATCC BAA-2496 / DSM 23469 / PBi) (Borreliella bavariensis): tsaD (Q660A6)
- Borrelia hermsii (strain HS1 / DAH): tsaD (B2S1B0)
- Borrelia recurrentis (strain A1): tsaD (B5RQA5)
- Borrelia turicatae (strain 91E135): tsaD (A1R0J1)
- Borreliella afzelii (strain PKo) (Borrelia afzelii): tsaD (Q0SM86)
- Borreliella burgdorferi (strain ATCC 35210 / DSM 4680 / CIP 102532 / B31) (Borrelia burgdorferi): tsaD (O51710)
- Borreliella burgdorferi (strain ZS7) (Borrelia burgdorferi): tsaD (B7J0L4)
- Bos taurus (Bovine): OSGEP (Q0VCI1)
- Brachyspira hyodysenteriae (strain ATCC 49526 / WA1): tsaD (C0QY51)
- Bradyrhizobium diazoefficiens (strain JCM 10833 / BCRC 13528 / IAM 13628 / NBRC 14792 / USDA 110): tsaD (Q89WW1)
- Bradyrhizobium sp. (strain BTAi1 / ATCC BAA-1182): tsaD (A5E8T8)
- Bradyrhizobium sp. (strain ORS 278): tsaD (A4YK33)
- Brucella abortus (strain 2308): tsaD (Q2YLM4)
- Brucella abortus (strain S19): tsaD (B2S843)
- Brucella abortus biovar 1 (strain 9-941): tsaD (Q57B07)
- Brucella anthropi (strain ATCC 49188 / DSM 6882 / CCUG 24695 / JCM 21032 / LMG 3331 / NBRC 15819 / NCTC 12168 / Alc 37) (Ochrobactrum anthropi): tsaD (A6WXJ1)
- Brucella canis (strain ATCC 23365 / NCTC 10854 / RM-666): tsaD (A9M8M3)
- Brucella melitensis biotype 1 (strain ATCC 23456 / CCUG 17765 / NCTC 10094 / 16M): tsaD (Q8YJB1)
- Brucella melitensis biotype 2 (strain ATCC 23457): tsaD (C0RFD2)
- Brucella ovis (strain ATCC 25840 / 63/290 / NCTC 10512): tsaD (A5VSL6)
- Brucella suis (strain ATCC 23445 / NCTC 10510): tsaD (B0CIE0)
- Brucella suis biovar 1 (strain 1330): tsaD (Q8FYI5)
- Buchnera aphidicola subsp. Acyrthosiphon pisum (strain 5A): tsaD (B8D8L6)
- Buchnera aphidicola subsp. Acyrthosiphon pisum (strain APS) (Acyrthosiphon pisum symbiotic bacterium): tsaD (P57166)
- Buchnera aphidicola subsp. Acyrthosiphon pisum (strain Tuc7): tsaD (B8D6X0)
- Buchnera aphidicola subsp. Baizongia pistaciae (strain Bp): tsaD (Q89B07)
- Buchnera aphidicola subsp. Cinara cedri (strain Cc): tsaD (Q058D1)
- Buchnera aphidicola subsp. Schizaphis graminum (strain Sg): tsaD (Q8KA56)
- Burkholderia ambifaria (strain ATCC BAA-244 / DSM 16087 / CCUG 44356 / LMG 19182 / AMMD) (Burkholderia cepacia (strain AMMD)): tsaD (Q0BAL6)
- Burkholderia ambifaria (strain MC40-6): tsaD (B1Z1G4)
- Burkholderia cenocepacia (strain ATCC BAA-245 / DSM 16553 / LMG 16656 / NCTC 13227 / J2315 / CF5610) (Burkholderia cepacia (strain J2315)): tsaD (B4EN31)
- Burkholderia cenocepacia (strain HI2424): tsaD (A0AYZ2)
- Burkholderia lata (strain ATCC 17760 / DSM 23089 / LMG 22485 / NCIMB 9086 / R18194 / 383): tsaD (Q393P6)
- Burkholderia mallei (strain ATCC 23344): tsaD (Q62DT7)
- Burkholderia multivorans (strain ATCC 17616 / 249): tsaD (A9ANA0)
- Burkholderia orbicola (strain AU 1054): tsaD (Q1BLY9)
- Burkholderia orbicola (strain MC0-3): tsaD (B1K3S7)
- Burkholderia pseudomallei (strain 1106a): tsaD (A3P7W1)
- Burkholderia pseudomallei (strain 1710b): tsaD (Q3JKA5)
- Burkholderia pseudomallei (strain K96243): tsaD (Q63JF6)
- Burkholderia thailandensis (strain ATCC 700388 / DSM 13276 / CCUG 48851 / CIP 106301 / E264): tsaD (Q2T7N3)
- Burkholderia vietnamiensis (strain G4 / LMG 22486) (Burkholderia cepacia (strain R1808)): tsaD (A4JLT6)
- Caenorhabditis elegans: C01G10.10 (Q93170)
- Caldanaerobacter subterraneus subsp. tengcongensis (strain DSM 15242 / JCM 11007 / NBRC 100824 / MB4) (Thermoanaerobacter tengcongensis): tsaD (Q8RC98)
- Caldicellulosiruptor bescii (strain ATCC BAA-1888 / DSM 6725 / KCTC 15123 / Z-1320) (Anaerocellum thermophilum): tsaD (B9MKR8)
- Caldicellulosiruptor saccharolyticus (strain ATCC 43494 / DSM 8903 / Tp8T 6331): tsaD (A4XM18)
- Caldivirga maquilingensis (strain ATCC 700844 / DSM 13496 / JCM 10307 / IC-167): kae1 (A8MCC8)
- Campylobacter concisus (strain 13826): tsaD (A7ZEQ3)
- Campylobacter curvus (strain 525.92): tsaD (A7H0K1)
- Campylobacter fetus subsp. fetus (strain 82-40): tsaD (A0RMI6)
- Campylobacter hominis (strain ATCC BAA-381 / DSM 21671 / CCUG 45161 / LMG 19568 / NCTC 13146 / CH001A): tsaD (A7HZP2)
- Campylobacter jejuni (strain RM1221): tsaD (Q5HT67)
- Campylobacter jejuni subsp. doylei (strain ATCC BAA-1458 / RM4099 / 269.97): tsaD (A7H245)
- Campylobacter jejuni subsp. jejuni serotype O:2 (strain ATCC 700819 / NCTC 11168): tsaD (Q0P8R5)
- Campylobacter jejuni subsp. jejuni serotype O:23/36 (strain 81-176): tsaD (A1W0W0)
- Campylobacter jejuni subsp. jejuni serotype O:6 (strain 81116 / NCTC 11828): tsaD (A8FN22)
- Candida albicans (strain SC5314 / ATCC MYA-2876) (Yeast): KAE1 (Q5A6A4)
- Candida glabrata (strain ATCC 2001 / BCRC 20586 / JCM 3761 / NBRC 0622 / NRRL Y-65 / CBS 138) (Yeast) (Nakaseomyces glabratus): KAE1 (Q6FLI1)
- Carboxydothermus hydrogenoformans (strain ATCC BAA-161 / DSM 6008 / Z-2901): tsaD (Q3AE55)
- Caulobacter vibrioides (strain ATCC 19089 / CIP 103742 / CB 15) (Caulobacter crescentus): tsaD (Q9ABZ9)
- Cellvibrio japonicus (strain Ueda107) (Pseudomonas fluorescens subsp. cellulosa): tsaD (B3PKA5)
- Cereibacter sphaeroides (strain ATCC 17023 / DSM 158 / JCM 6121 / CCUG 31486 / LMG 2827 / NBRC 12203 / NCIMB 8253 / ATH 2.4.1.) (Rhodobacter sphaeroides): tsaD (Q3J6D2)
- Cereibacter sphaeroides (strain ATCC 17025 / ATH 2.4.3) (Rhodobacter sphaeroides): tsaD (A4WWN6)
- Cereibacter sphaeroides (strain ATCC 17029 / ATH 2.4.9) (Rhodobacter sphaeroides): tsaD (A3PG14)
- Cereibacter sphaeroides (strain KD131 / KCTC 12085) (Rhodobacter sphaeroides): tsaD (B9KRE8)
- Chaetomium globosum (strain ATCC 6205 / CBS 148.51 / DSM 1962 / NBRC 6347 / NRRL 1970) (Soil fungus): KAE1 (Q2GXN6)
- Chelativorans sp. (strain BNC1): tsaD (Q11DF0)
- Chlamydia abortus (strain DSM 27085 / S26/3) (Chlamydophila abortus): tsaD (Q5L5V3)
- Chlamydia caviae (strain ATCC VR-813 / DSM 19441 / 03DC25 / GPIC) (Chlamydophila caviae): tsaD (Q822Y4)
- Chlamydia felis (strain Fe/C-56) (Chlamydophila felis): tsaD (Q254Q0)
- Chlamydia muridarum (strain MoPn / Nigg): tsaD (Q9PKJ5)
- Chlamydia pneumoniae (Chlamydophila pneumoniae): tsaD (Q9Z8Z0)
- Chlamydia trachomatis serovar A (strain ATCC VR-571B / DSM 19440 / HAR-13): tsaD (Q3KMG5)
- Chlamydia trachomatis serovar D (strain ATCC VR-885 / DSM 19411 / UW-3/Cx): tsaD (O84200)
- Chlamydia trachomatis serovar L2 (strain ATCC VR-902B / DSM 19102 / 434/Bu): tsaD (B0B9U7)
- Chlamydia trachomatis serovar L2b (strain UCH-1/proctitis): tsaD (B0BBH7)
- Chlorobaculum parvum (strain DSM 263 / NCIMB 8327) (Chlorobium vibrioforme subsp. thiosulfatophilum): tsaD (B3QLC5)
- Chlorobaculum tepidum (strain ATCC 49652 / DSM 12025 / NBRC 103806 / TLS) (Chlorobium tepidum): tsaD (Q8KGA4)
- Chlorobium chlorochromatii (strain CaD3): tsaD (Q3ANQ6)
- Chlorobium limicola (strain DSM 245 / NBRC 103803 / 6330): tsaD (B3EHF8)
- Chlorobium luteolum (strain DSM 273 / BCRC 81028 / 2530) (Pelodictyon luteolum): tsaD (Q3B6I3)
- Chlorobium phaeobacteroides (strain BS1): tsaD (B3EPA8)
- Chlorobium phaeobacteroides (strain DSM 266 / SMG 266 / 2430): tsaD (A1BJ68)
- Chlorobium phaeovibrioides (strain DSM 265 / 1930) (Prosthecochloris vibrioformis (strain DSM 265)): tsaD (A4SCN7)
- Chloroherpeton thalassium (strain ATCC 35110 / GB-78): tsaD (B3QYH8)
- Christiangramia forsetii (strain DSM 17595 / CGMCC 1.15422 / KT0803) (Gramella forsetii): tsaD (A0M1X3)
- Chromobacterium violaceum (strain ATCC 12472 / DSM 30191 / JCM 1249 / CCUG 213 / NBRC 12614 / NCIMB 9131 / NCTC 9757 / MK): tsaD (Q7NUE3)
- Chromohalobacter israelensis (strain ATCC BAA-138 / DSM 3043 / CIP 106854 / NCIMB 13768 / 1H11) (Chromohalobacter salexigens): tsaD (Q1QYX8)
- Citrobacter koseri (strain ATCC BAA-895 / CDC 4225-83 / SGSC4696): tsaD (A8APV4)
- Clostridioides difficile (strain 630) (Peptoclostridium difficile): tsaD (Q18CP0)
- Clostridium acetobutylicum (strain ATCC 824 / DSM 792 / JCM 1419 / IAM 19013 / LMG 5710 / NBRC 13948 / NRRL B-527 / VKM B-1787 / 2291 / W): tsaD (Q97KL6)
- Clostridium beijerinckii (strain ATCC 51743 / NCIMB 8052) (Clostridium acetobutylicum): tsaD (A6LQD5)
- Clostridium botulinum (strain 657 / Type Ba4): tsaD (C3KUS7)
- Clostridium botulinum (strain ATCC 19397 / Type A): tsaD (A7FYQ8)
- Clostridium botulinum (strain Eklund 17B / Type B): tsaD (B2TJK1)
- Clostridium botulinum (strain Hall / ATCC 3502 / NCTC 13319 / Type A): tsaD (A5I738)
- Clostridium botulinum (strain Kyoto / Type A2): tsaD (C1FLX0)
- Clostridium botulinum (strain Langeland / NCTC 10281 / Type F): tsaD (A7GIP8)
- Clostridium botulinum (strain Loch Maree / Type A3): tsaD (B1L1Z3)
- Clostridium botulinum (strain Okra / Type B1): tsaD (B1IFE9)
- Clostridium kluyveri (strain ATCC 8527 / DSM 555 / NBRC 12016 / NCIMB 10680 / K1): tsaD (A5N5B9)
- Clostridium kluyveri (strain NBRC 12016): tsaD (B9DYW7)
- Clostridium novyi (strain NT): tsaD (A0Q2U7)
- Clostridium perfringens (strain 13 / Type A): tsaD (Q8XI89)
- Clostridium perfringens (strain ATCC 13124 / DSM 756 / JCM 1290 / NCIMB 6125 / NCTC 8237 / Type A): tsaD (Q0TN80)
- Clostridium perfringens (strain SM101 / Type A): tsaD (Q0SQV5)
- Clostridium tetani (strain Massachusetts / E88): tsaD (Q891E7)
- Coccidioides immitis (strain RS) (Valley fever fungus): KAE1 (Q1E406)
- Colwellia psychrerythraea (strain 34H / ATCC BAA-681) (Vibrio psychroerythus): tsaD (Q47W35)
- Corynebacterium aurimucosum (strain ATCC 700975 / DSM 44827 / CIP 107346 / CN-1) (Corynebacterium nigricans): tsaD (C3PL61)
- Corynebacterium diphtheriae (strain ATCC 700971 / NCTC 13129 / Biotype gravis): tsaD (Q6NJ39)
- Corynebacterium efficiens (strain DSM 44549 / YS-314 / AJ 12310 / JCM 11189 / NBRC 100395): tsaD (Q8FS07)
- Corynebacterium glutamicum (strain ATCC 13032 / DSM 20300 / JCM 1318 / BCRC 11384 / CCUG 27702 / LMG 3730 / NBRC 12168 / NCIMB 10025 / NRRL B-2784 / 534): tsaD (Q8NSS4)
- Corynebacterium glutamicum (strain R): tsaD (A4QBT6)
- Coxiella burnetii (strain RSA 493 / Nine Mile phase I): tsaD (Q83C88)
- Crocosphaera subtropica (strain ATCC 51142 / BH68) (Cyanothece sp. (strain ATCC 51142)): tsaD (B1X058)
- Cronobacter sakazakii (strain ATCC BAA-894) (Enterobacter sakazakii): tsaD (A7MJU0)
- Cryptococcus deneoformans (strain B-3501A) (Cryptococcus neoformans var. neoformans serotype D): KAE1 (P0CQ15)
- Cryptococcus deneoformans (strain JEC21 / ATCC MYA-565) (Cryptococcus neoformans var. neoformans serotype D): KAE1 (P0CQ14)
- Cupriavidus metallidurans (strain ATCC 43123 / DSM 2839 / NBRC 102507 / CH34) (Ralstonia metallidurans): tsaD (Q1LK37)
- Cupriavidus necator (strain ATCC 17699 / DSM 428 / KCTC 22496 / NCIMB 10442 / H16 / Stanier 337) (Ralstonia eutropha): tsaD (Q0K862)
- Cupriavidus pinatubonensis (strain JMP 134 / LMG 1197) (Cupriavidus necator (strain JMP 134)): tsaD (Q474C0)
- Cupriavidus taiwanensis (strain DSM 17343 / BCRC 17206 / CCUG 44338 / CIP 107171 / LMG 19424 / R1) (Ralstonia taiwanensis (strain LMG 19424)): tsaD (B3R5H2)
- Cutibacterium acnes (strain DSM 16379 / KPA171202) (Propionibacterium acnes): tsaD (Q6A6V2)
- Cyanothece sp. (strain PCC 7425 / ATCC 29141): tsaD (B8HVK5)
- Cytophaga hutchinsonii (strain ATCC 33406 / DSM 1761 / CIP 103989 / NBRC 15051 / NCIMB 9469 / D465): tsaD (Q11TP2)
- Danio rerio (Zebrafish) (Brachydanio rerio): osgep (Q5RHZ6), osgepl1 (Q32LQ3)
- Debaryomyces hansenii (strain ATCC 36239 / CBS 767 / BCRC 21394 / JCM 1990 / NBRC 0083 / IGC 2968) (Yeast) (Torulaspora hansenii): KAE1 (Q6BNC5)
- Dechloromonas aromatica (strain RCB): tsaD (Q47IP4)
- Dehalococcoides mccartyi (strain ATCC BAA-2100 / JCM 16839 / KCTC 5957 / BAV1): tsaD (A5FPR2)
- Dehalococcoides mccartyi (strain ATCC BAA-2266 / KCTC 15142 / 195) (Dehalococcoides ethenogenes (strain 195)): tsaD (Q3Z6L5)
- Dehalococcoides mccartyi (strain CBDB1): tsaD (Q3ZYX0)
- Deinococcus geothermalis (strain DSM 11300 / CIP 105573 / AG-3a): tsaD (Q1IZH8)
- Desulfitobacterium hafniense (strain Y51): tsaD (Q24QC9)
- Desulforapulum autotrophicum (strain ATCC 43914 / DSM 3382 / VKM B-1955 / HRM2) (Desulfobacterium autotrophicum): tsaD (C0Q8X7)
- Desulfotalea psychrophila (strain LSv54 / DSM 12343): tsaD (Q6AL73)
- Desulfovibrio desulfuricans (strain ATCC 27774 / DSM 6949 / MB): tsaD (B8J025)
- Dichelobacter nodosus (strain VCS1703A): tsaD (A5EWZ5)
- Dictyoglomus thermophilum (strain ATCC 35947 / DSM 3960 / H-6-12): tsaD (B5YDS4)
- Dictyoglomus turgidum (strain DSM 6724 / Z-1310): tsaD (B8E1B4)
- Dictyostelium discoideum (Social amoeba): osgep (Q55GU1)
- Dinoroseobacter shibae (strain DSM 16493 / NCIMB 14021 / DFL 12): tsaD (A8LP83)
- Drosophila melanogaster (Fruit fly): Tcs3 (Q9VV41), Tcs4 (Q9VWD6)
- Ectopseudomonas mendocina (strain ymp) (Pseudomonas mendocina): tsaD (A4XZK6)
- Edwardsiella ictaluri (strain 93-146): tsaD (C5BHG1)
- Ehrlichia canis (strain Jake): tsaD (Q3YS67)
- Ehrlichia chaffeensis (strain ATCC CRL-10679 / Arkansas): tsaD (Q2GGH9)
- Ehrlichia ruminantium (strain Gardel): tsaD (Q5FGU3)
- Ehrlichia ruminantium (strain Welgevonden): tsaD (Q5HBC3)
- Ehrlichia sennetsu (strain ATCC VR-367 / Miyayama) (Neorickettsia sennetsu): tsaD (Q2GEG6)
- Encephalitozoon cuniculi (strain GB-M1) (Microsporidian parasite): KAE1 (Q8SQQ3)
- Endomicrobium trichonymphae: tsaD (B1GZV6)
- Enterobacter sp. (strain 638): tsaD (A4WEJ9)
- Enterococcus faecalis (strain ATCC 700802 / V583): tsaD (Q831N0)
- Eremothecium gossypii (strain ATCC 10895 / CBS 109.51 / FGSC 9923 / NRRL Y-1056) (Yeast) (Ashbya gossypii): KAE1 (Q758R9)
- Erwinia tasmaniensis (strain DSM 17950 / CFBP 7177 / CIP 109463 / NCPPB 4357 / Et1/99): tsaD (B2VGJ0)
- Erythrobacter litoralis (strain HTCC2594): tsaD (Q2N8R7)
- Escherichia coli (strain 55989 / EAEC): tsaD (B7LGZ9)
- Escherichia coli (strain ATCC 8739 / DSM 1576 / NBRC 3972 / NCIMB 8545 / WDCM 00012 / Crooks): tsaD (B1IRQ2)
- Escherichia coli (strain K12 / DH10B): tsaD (B1XG69)
- Escherichia coli (strain K12 / MC4100 / BW2952): tsaD (C4ZQY1)
- Escherichia coli (strain K12): tsaD (P05852)
- Escherichia coli (strain SE11): tsaD (B6I436)
- Escherichia coli (strain SMS-3-5 / SECEC): tsaD (B1LF56)
- Escherichia coli (strain UTI89 / UPEC): tsaD (Q1R6R7)
- Escherichia coli O127:H6 (strain E2348/69 / EPEC): tsaD (B7UIX2)
- Escherichia coli O139:H28 (strain E24377A / ETEC): tsaD (A7ZRU6)
- Escherichia coli O157:H7: tsaD (Q8XBK3)
- Escherichia coli O157:H7 (strain EC4115 / EHEC): tsaD (B5YRA4)
- Escherichia coli O17:K52:H18 (strain UMN026 / ExPEC): tsaD (B7ND53)
- Escherichia coli O1:K1 / APEC: tsaD (A1AFY6)
- Escherichia coli O45:K1 (strain S88 / ExPEC): tsaD (B7MB00)
- Escherichia coli O6:H1 (strain CFT073 / ATCC 700928 / UPEC): tsaD (Q8FDG6)
- Escherichia coli O6:K15:H31 (strain 536 / UPEC): tsaD (Q0TD42)
- Escherichia coli O7:K1 (strain IAI39 / ExPEC): tsaD (B7NJS7)
- Escherichia coli O8 (strain IAI1): tsaD (B7LZL4)
- Escherichia coli O81 (strain ED1a): tsaD (B7N068)
- Escherichia coli O9:H4 (strain HS): tsaD (A8A4M1)
- Escherichia fergusonii (strain ATCC 35469 / DSM 13698 / CCUG 18766 / IAM 14443 / JCM 21226 / LMG 7866 / NBRC 102419 / NCTC 12128 / CDC 0568-73): tsaD (B7LQD8)
- Fervidobacterium nodosum (strain ATCC 35602 / DSM 5306 / Rt17-B1): tsaD (A7HLB0)
- Francisella philomiragia subsp. philomiragia (strain ATCC 25017 / CCUG 19701 / FSC 153 / O#319-036): tsaD (B0TX13)
- Francisella tularensis subsp. holarctica (strain FTNF002-00 / FTA): tsaD (A7NEB6)
- Francisella tularensis subsp. holarctica (strain LVS): tsaD (Q2A1N0)
- Francisella tularensis subsp. holarctica (strain OSU18): tsaD (Q0BKC8)
- Francisella tularensis subsp. mediasiatica (strain FSC147): tsaD (B2SFD9)
- Francisella tularensis subsp. novicida (strain ATCC 15482 / CCUG 33449 / U112): tsaD (A0Q864)
- Francisella tularensis subsp. tularensis (strain FSC 198): tsaD (Q14JT2)
- Francisella tularensis subsp. tularensis (strain SCHU S4 / Schu 4): tsaD (Q5NIC9)
- Francisella tularensis subsp. tularensis (strain WY96-3418): tsaD (A4IWA2)
- Frankia alni (strain DSM 45986 / CECT 9034 / ACN14a): tsaD (Q0RM11)
- Frankia casuarinae (strain DSM 45818 / CECT 9043 / HFP020203 / CcI3): tsaD (Q2J9L8)
- Fusobacterium nucleatum subsp. nucleatum (strain ATCC 25586 / DSM 15643 / BCRC 10681 / CIP 101130 / JCM 8532 / KCTC 2640 / LMG 13131 / VPI 4355): tsaD (Q8RFX8)
- Gemmatimonas aurantiaca (strain DSM 14586 / JCM 11422 / NBRC 100505 / T-27): tsaD (C1A601)
- Geobacillus kaustophilus (strain HTA426): tsaD (Q5L3F6)
- Geobacillus thermodenitrificans (strain NG80-2): tsaD (A4IJU4)
- Geobacter metallireducens (strain ATCC 53774 / DSM 7210 / GS-15): tsaD (Q39W35)
- Geobacter sp. (strain M21): tsaD (C6E7C1)
- Geobacter sulfurreducens (strain ATCC 51573 / DSM 12127 / PCA): tsaD (Q74C11)
- Geotalea daltonii (strain DSM 22248 / JCM 15807 / FRC-32) (Geobacter daltonii): tsaD (B9M2S8)
- Geotalea uraniireducens (strain Rf4) (Geobacter uraniireducens): tsaD (A5G3X1)
- Gibberella zeae (strain ATCC MYA-4620 / CBS 123657 / FGSC 9075 / NRRL 31084 / PH-1) (Wheat head blight fungus) (Fusarium graminearum): KAE1 (Q4I5V2)
- Glaesserella parasuis serovar 5 (strain SH0165) (Haemophilus parasuis): tsaD (B8F7W7)
- Gloeobacter violaceus (strain ATCC 29082 / PCC 7421): tsaD (Q7NKX2)
- Gloeothece citriformis (strain PCC 7424) (Cyanothece sp. (strain PCC 7424)): tsaD (B7K765)
- Gluconobacter oxydans (strain 621H) (Gluconobacter suboxydans): tsaD (Q5FPS6)
- Granulibacter bethesdensis (strain ATCC BAA-1260 / CGDNIH1): tsaD (Q0BPC9)
- Haemophilus ducreyi (strain 35000HP / ATCC 700724): tsaD (Q9L7A5)
- Haemophilus influenzae (strain ATCC 51907 / DSM 11121 / KW20 / Rd): tsaD (P43764)
- Hahella chejuensis (strain KCTC 2396): tsaD (Q2S8V7)
- Halalkalibacterium halodurans (strain ATCC BAA-125 / DSM 18197 / FERM 7344 / JCM 9153 / C-125) (Bacillus halodurans): tsaD (Q9KFD3)
- Haloarcula marismortui (strain ATCC 43049 / DSM 3752 / JCM 8966 / VKM B-1809) (Halobacterium marismortui): rrnAC2490 (P36174)
- Halobacterium salinarum (strain ATCC 700922 / JCM 11081 / NRC-1) (Halobacterium halobium): VNG_2045G (Q9HNL6)
- Haloquadratum walsbyi (strain DSM 16790 / HBSQ001): HQ_1341A (Q18KI0)
- Halorhodospira halophila (strain DSM 244 / SL1) (Ectothiorhodospira halophila (strain DSM 244 / SL1)): tsaD (A1WZH8)
- Hamiltonella defensa subsp. Acyrthosiphon pisum (strain 5AT): tsaD (C4K3R9)
- Helicobacter acinonychis (strain Sheeba): tsaD (Q17Z01)
- Helicobacter hepaticus (strain ATCC 51449 / 3B1): tsaD (Q7VF36)
- Helicobacter pylori (strain ATCC 700392 / 26695) (Campylobacter pylori): tsaD (P55996)
- Helicobacter pylori (strain DSM 105292 / G27): tsaD (B5Z9L4)
- Helicobacter pylori (strain J99 / ATCC 700824) (Campylobacter pylori J99): tsaD (Q9ZJ27)
- Helicobacter pylori (strain P12): tsaD (B6JP93)
- Helicobacter pylori (strain Shi470): tsaD (B2UW00)
- Herminiimonas arsenicoxydans: tsaD (A4G2A7)
- Histophilus somni (strain 2336) (Haemophilus somnus): tsaD (B0USH5)
- Homo sapiens (Human): OSGEP (Q9NPF4), OSGEPL1 (Q9H4B0)
- Hydrogenovibrio crunogenus (strain DSM 25203 / XCL-2) (Thiomicrospira crunogena): tsaD (Q31EM1)
- Hyperthermus butylicus (strain DSM 5456 / JCM 9403 / PLM1-5): kae1 (A2BJY9)
- Hyphomonas neptunium (strain ATCC 15444): tsaD (Q0C5X3)
- Idiomarina loihiensis (strain ATCC BAA-735 / DSM 15497 / L2-TR): tsaD (Q5QY46)
- Ignicoccus hospitalis (strain KIN4/I / DSM 18386 / JCM 14125): kae1 (A8A948)
- Jannaschia sp. (strain CCS1): tsaD (Q28JW5)
- Kineococcus radiotolerans (strain ATCC BAA-149 / DSM 14245 / SRS30216): tsaD (A6W504)
- Klebsiella pneumoniae subsp. pneumoniae (strain ATCC 700721 / MGH 78578): tsaD (A6TE46)
- Klebsiella variicola (strain 342) (Klebsiella pneumoniae): tsaD (B5XU22)
- Kluyveromyces lactis (strain ATCC 8585 / CBS 2359 / DSM 70799 / NBRC 1267 / NRRL Y-1140 / WM37) (Yeast) (Candida sphaerica): KAE1 (Q6CJ48)
- Koribacter versatilis (strain Ellin345): tsaD (Q1IUF1)
- Kosmotoga olearia (strain ATCC BAA-1733 / DSM 21960 / TBF 19.5.1): tsaD (C5CD32)
- Lacticaseibacillus casei (strain BL23) (Lactobacillus casei): tsaD (B3W9X7)
- Lacticaseibacillus paracasei (strain ATCC 334 / BCRC 17002 / CCUG 31169 / CIP 107868 / KCTC 3260 / NRRL B-441) (Lactobacillus paracasei): tsaD (Q035Y0)
- Lactiplantibacillus plantarum (strain ATCC BAA-793 / NCIMB 8826 / WCFS1) (Lactobacillus plantarum): tsaD (Q88YN0)
- Lactobacillus acidophilus (strain ATCC 700396 / NCK56 / N2 / NCFM): tsaD (Q5FLZ3)
- Lactobacillus delbrueckii subsp. bulgaricus (strain ATCC 11842 / DSM 20081 / BCRC 10696 / JCM 1002 / NBRC 13953 / NCIMB 11778 / NCTC 12712 / WDCM 00102 / Lb 14): tsaD (Q1G933)
- Lactobacillus delbrueckii subsp. bulgaricus (strain ATCC BAA-365 / Lb-18): tsaD (Q048X8)
- Lactobacillus gasseri (strain ATCC 33323 / DSM 20243 / BCRC 14619 / CIP 102991 / JCM 1131 / KCTC 3163 / NCIMB 11718 / NCTC 13722 / AM63): tsaD (Q045T6)
- Lactobacillus johnsonii (strain CNCM I-12250 / La1 / NCC 533): tsaD (Q74KY8)
- Lactococcus lactis subsp. cremoris (strain MG1363): tsaD (A2RI22)
- Lactococcus lactis subsp. cremoris (strain SK11): tsaD (Q032D4)
- Lactococcus lactis subsp. lactis (strain IL1403) (Streptococcus lactis): tsaD (Q9CIR1)
- Laribacter hongkongensis (strain HLHK9): tsaD (C1DB12)
- Latilactobacillus sakei subsp. sakei (strain 23K) (Lactobacillus sakei subsp. sakei): tsaD (Q38YS5)
- Lawsonia intracellularis (strain PHE/MN1-00): tsaD (Q1MRF2)
- Legionella pneumophila (strain Corby): tsaD (A5IEF9)
- Legionella pneumophila (strain Lens): tsaD (Q5WU89)
- Legionella pneumophila (strain Paris): tsaD (Q5X2T1)
- Legionella pneumophila subsp. pneumophila (strain Philadelphia 1 / ATCC 33152 / DSM 7513): tsaD (Q5ZT08)
- Leifsonia xyli subsp. xyli (strain CTCB07): tsaD (Q6AD38)
- Leptospira borgpetersenii serovar Hardjo-bovis (strain JB197): tsaD (Q04RH4)
- Leptospira borgpetersenii serovar Hardjo-bovis (strain L550): tsaD (Q053A4)
- Leptospira interrogans serogroup Icterohaemorrhagiae serovar Lai (strain 56601): tsaD (Q8F661)
- Leptospira interrogans serogroup Icterohaemorrhagiae serovar copenhageni (strain Fiocruz L1-130): tsaD (Q72Q12)
- Leuconostoc mesenteroides subsp. mesenteroides (strain ATCC 8293 / DSM 20343 / BCRC 11652 / CCM 1803 / JCM 6124 / NCDO 523 / NBRC 100496 / NCIMB 8023 / NCTC 12954 / NRRL B-1118 / 37Y): tsaD (Q03VB0)
- Levilactobacillus brevis (strain ATCC 367 / BCRC 12310 / CIP 105137 / JCM 1170 / LMG 11437 / NCIMB 947 / NCTC 947) (Lactobacillus brevis): tsaD (Q03SR5)
- Ligilactobacillus salivarius (strain UCC118) (Lactobacillus salivarius): tsaD (Q1WSV5)
- Limosilactobacillus fermentum (strain NBRC 3956 / LMG 18251) (Lactobacillus fermentum): tsaD (B2GAG0)
- Limosilactobacillus reuteri (strain DSM 20016) (Lactobacillus reuteri): tsaD (A5VID8)
- Limosilactobacillus reuteri subsp. reuteri (strain JCM 1112) (Lactobacillus reuteri): tsaD (B2G5W6)
- Listeria innocua serovar 6a (strain ATCC BAA-680 / CLIP 11262): tsaD (Q929U3)
- Listeria monocytogenes serotype 4b (strain CLIP80459): tsaD (C1KX28)
- Listeria monocytogenes serotype 4b (strain F2365): tsaD (Q71XT8)
- Listeria monocytogenes serovar 1/2a (strain ATCC BAA-679 / EGD-e): tsaD (Q8Y5I7)
- Listeria welshimeri serovar 6b (strain ATCC 35897 / DSM 20650 / CCUG 15529 / CIP 8149 / NCTC 11857 / SLCC 5334 / V8): tsaD (A0AKI2)
- Magnetococcus marinus (strain ATCC BAA-1437 / JCM 17883 / MC-1): tsaD (A0L5L8)
- Malacoplasma penetrans (strain HF-2) (Mycoplasma penetrans): tsaD (Q8EUQ9)
- Mannheimia haemolytica (Pasteurella haemolytica): tsaD (P36175)
- Mannheimia succiniciproducens (strain KCTC 0769BP / MBEL55E): tsaD (Q65RP0)
- Maricaulis maris (strain MCS10) (Caulobacter maris): tsaD (Q0ATQ2)
- Maridesulfovibrio salexigens (strain ATCC 14822 / DSM 2638 / NCIMB 8403 / VKM B-1763) (Desulfovibrio salexigens): tsaD (C6BTU8)
- Marinobacter nauticus (strain ATCC 700491 / DSM 11845 / VT8) (Marinobacter aquaeolei): tsaD (A1TYE0)
- Marinomonas sp. (strain MWYL1): tsaD (A6VU47)
- Mesomycoplasma hyopneumoniae (strain 232) (Mycoplasma hyopneumoniae): tsaD (Q5ZZQ1)
- Mesomycoplasma hyopneumoniae (strain 7448) (Mycoplasma hyopneumoniae): tsaD (Q4A792)
- Mesomycoplasma hyopneumoniae (strain J / ATCC 25934 / NCTC 10110) (Mycoplasma hyopneumoniae): tsaD (Q4A952)
- Mesoplasma florum (strain ATCC 33453 / NBRC 100688 / NCTC 11704 / L1) (Acholeplasma florum): tsaD (Q6F0Y1)
- Mesorhizobium japonicum (strain LMG 29417 / CECT 9101 / MAFF 303099) (Mesorhizobium loti (strain MAFF 303099)): tsaD (Q98EI6)
- Metallosphaera sedula (strain ATCC 51363 / DSM 5348 / JCM 9185 / NBRC 15509 / TH2): kae1 (A4YIW0)
- Metamycoplasma arthritidis (strain 158L3-1) (Mycoplasma arthritidis): tsaD (B3PND6)
- Methanobrevibacter smithii (strain ATCC 35061 / DSM 861 / OCM 144 / PS): Msm_1198 (A5UMH5)
- Methanocaldococcus jannaschii (strain ATCC 43067 / DSM 2661 / JAL-1 / JCM 10045 / NBRC 100440) (Methanococcus jannaschii): MJ1130 (Q58530)
- Methanocella arvoryzae (strain DSM 22066 / NBRC 105507 / MRE50): kae1 (Q0W2P3)
- Methanococcoides burtonii (strain DSM 6242 / NBRC 107633 / OCM 468 / ACE-M): kae1 (Q12WQ7)
- Methanococcus maripaludis (strain C5 / ATCC BAA-1333): MmarC5_1222 (A4FZ86)
- Methanococcus maripaludis (strain C6 / ATCC BAA-1332): MmarC6_0494 (A9A6L6)
